Organism: Blochmanniella floridana

Sub-pathway: L-isoleucine from 2-oxobutanoate
Step 2 of 4: Ketol-acid reductoisomerase (NADP(+)), gene ilvC (Bfl588), UniProt Q7VRM0, EC 1.1.1.86
  (2R)-2,3-dihydroxy-3-methylbutanoate + NADP(+) = (2S)-2-acetolactate + NADPH + H(+) [RHEA:22068]
  (2R,3R)-2,3-dihydroxy-3-methylpentanoate + NADP(+) = (S)-2-ethyl-2-hydroxy-3-oxobutanoate + NADPH + H(+) [RHEA:13493]
  Cofactors: Mg(2+)
  Evidence for the pathway: by sequence model
Step 3 of 4: Dihydroxy-acid dehydratase, gene ilvD (Bfl590), UniProt Q7VRL8, EC 4.2.1.9
  (2R)-2,3-dihydroxy-3-methylbutanoate => 3-methyl-2-oxobutanoate + H2O [RHEA:24809]
  (2R,3R)-2,3-dihydroxy-3-methylpentanoate => (S)-3-methyl-2-oxopentanoate + H2O [RHEA:27694]
  Cofactors: [2Fe-2S] cluster, Mg(2+)
  Function: Functions in the biosynthesis of branched-chain amino acids. Catalyzes the dehydration of (2R,3R)-2,3-dihydroxy-3-methylpentanoate (2,3-dihydroxy-3-methylvalerate) into 2-oxo-3-methylpentanoate (2-oxo-3-methylvalerate) and of (2R)-2,3-dihydroxy-3-methylbutanoate (2,3-dihydroxyisovalerate) into 2-oxo-3-methylbutanoate (2-oxoisovalerate), the penultimate precursor to L-isoleucine and L-valine, respectively.
  Evidence for the pathway: by sequence model

Pathway: L-isoleucine biosynthesis (amino-acid biosynthesis) in Blochmanniella floridana.
